probable transcriptional regulator (PA0233)

Organism: Pseudomonas aeruginosa PAO1
Location: Cytoplasmic
General function: regulation of transcription, DNA-templated
Specific function: sequence-specific DNA binding transcription factor activity